cinnamic acid
Homo sapiens, Comparative Toxicogenomics Database, MeSH C029010

Cinnamic acid analog results in decreased activity of protein:
- CYP17A1, CYP2A6, CYP2C19, CYP2C8, CYP2C9, CYP2D6, CYP2E1, CYP3A4, HSD3B2 (PMID 15072549)

Cinnamic acid binds to protein:
- HCAR2 (PMID 21167710)

Cinnamic acid results in increased expression of mRNA:
- NOS3 (PMID 15740983)

Interactions in context:
- cinnamic acid binds to and results in increased activity of NR1I2 protein (PMID 33049310)
- cinnamic acid promotes the reaction [SLC22A7 protein results in increased export of Orotic Acid] (PMID 22981274)
- TYR protein results in increased oxidation of cinnamic acid (PMID 20685355)
- [TYR protein results in increased oxidation of cinnamic acid] which results in decreased abundance of Glutathione (PMID 20685355)
- UGT1A10 protein results in increased glucuronidation of cinnamic acid (PMID 15117964)
- UGT1A3 protein results in increased glucuronidation of cinnamic acid (PMID 15117964)
- UGT1A7 protein results in increased glucuronidation of cinnamic acid (PMID 15117964)
- UGT1A8 protein results in increased glucuronidation of cinnamic acid (PMID 15117964)

Effects on cell and tissue processes:
- [shuanghuang shengbai affects carboxylic acid metabolic process] which affects the abundance of cinnamic acid, in Lung, Cell Line, Tumor, Serum (PMID 36933457)
